# PdxR regulon

Organism: Blautia hansenii DSM 20583
Source: RegPrecise 3
Regulator type: Transcription factor
Size: 1 genes in 1 operons
Method: comparative genomics reconstruction; positions are relative to the first gene's start codon

Regulated operons:
Operon pdxU
  Site: AACTGGACT-(15)-AACTGGCTA-(8)-TAGCCAGTT at -97 (score 10.9)
  pdxU (BLAHAN_01809): Substrate-specific component PdxU of predicted pyridoxin-related ECF transporter

Biological process: Pyridoxine biosynthesis
Effector: Pyridoxal-5-phosphate
Regulator family: GntR/MocR
Regulator locus tag: BLAHAN_03146
Regulog: PdxR - Clostridia-3
